Organism: Escherichia coli K-12
Category: Metabolite Pathway / Signaling

Genes in the diagram:
gntR, crp, gntU, gntK

Compounds and other labels in the diagram:
Adenosine diphosphate; Adenosine triphosphate; gluconate 6-phosphate; Gluconic acid; Hydrogen Ion; Promoter; terminator

Description:
The regulation of the gntKU operon. The operon is inhibited by gntR (HTH-type transcriptional regulator) and activated by gluconate. GntR binds to the promoter, inhibiting crp from binding and transcribing the operon. When gluconate is present in the cell, gntR releases the promoter, allowing for expression of the operon. There are two products of this operon: gntK (Thermoresistant gluconokinase) and gntU (Low-affinity gluconate transporter). Both products are used in the utilization of gluconate. GntK is an enzyme used to turn gluconate to gluconate-6-phophate. GntU is a transporter used to transport gluconate into the cell.

References:
PMID 12618441, PMID 9135111, PMID 34606014, PMID 3020045, PMID 1659648, PMID 8655507, PMID 9278503, PMID 8987614, PMID 6280141, PMID 6280140

Pathway: Gluconate utilization: gntK, gntU (SMP0565260)